CDKN1A (Homo sapiens): relations recorded in PhosphoSitePlus

CDKN1A has its phosphorylation controlled by AKT1 [PMID 10753973, 11231573, 11463845, 11756412, 11779850, 12244303 and 15 more]; CDK1 [PMID 12058028, 12730199, 15964852, 16508017, 16964243, 18669648 and 16 more]; CDK2 [PMID 12058028, 12730199, 15964852, 16508017, 16964243, 18669648 and 16 more]; CDK4 [PMID 12058028, 12730199, 15964852, 16508017, 16964243, 17325029 and 17 more]; CDK6 [PMID 12058028, 12730199, 15964852, 16508017, 16964243, 18669648 and 16 more]; DAPK3 [PMID 11231573, 11463845, 11756412, 11779850, 15001356, 15173090 and 11 more]; DYRK1B [PMID 15851482, 16055744, 24719451]; GSK3A [PMID 11779850, 12058028, 19364816, 19822666, 23737759, 23745637 and 2 more]; GSK3B [PMID 11779850, 12058028, 17283049, 19364816, 19822666, 23737759 and 3 more]; LATS2 [PMID 10753973, 11756412, 17855660, 19822666, 20307683, 23886938 and 1 more]; MAP3K5 [PMID 17325029, 19822666, 23737759, 28368408]; MAPK1 [PMID 11779850, 12058028, 12730199, 15964852, 16508017, 16964243 and 19 more]; MAPK10 [PMID 12058028, 12730199, 15964852, 16508017, 16964243, 17325029 and 17 more]; MAPK14 [PMID 11779850, 12058028, 12730199, 15964852, 16508017, 16964243 and 19 more]; MAPK3 [PMID 12058028, 12730199, 15964852, 16508017, 16964243, 17325029 and 17 more]; MAPK8 [PMID 11779850, 12058028, 12730199, 15964852, 16508017, 16964243 and 19 more]; MAPK9 [PMID 11779850, 12058028, 12730199, 15964852, 16508017, 16964243 and 19 more]; NUAK1 [PMID 10753973, 11756412, 17855660, 19822666, 20307683, 23886938 and 1 more]; PIM1 [PMID 10753973, 11231573, 11463845, 11756412, 11779850, 15001356 and 13 more]; PIM2 [PMID 10753973, 11231573, 11463845, 11756412, 11779850, 15001356 and 13 more]; PRKCA [PMID 10753973, 11756412, 15851482, 16055744, 17855660, 19822666 and 4 more]; STK11 [PMID 25329316].
CDKN1A has its state changed by CDK2 [PMID 10323868, 10375532, 10559916, 11231585, 12058028, 12730199 and 21 more]; MAPK1 [PMID 11779850, 12058028, 12730199, 15964852, 16508017, 16964243 and 19 more]; MAPK3 [PMID 12058028, 12730199, 15964852, 16508017, 16964243, 17325029 and 17 more].